MNXR186243: reaction in the MetaNetX namespace

Reaction: Reduced flavin (MNXM728242) + O2 (MNXM735438) + carbon disulfide (MNXM8369) = Flavin (MNXM729101) + sulfinylidenemethanethione (MNXM818667) + H2O (WATER)
Not balanced or not checked.

The same reaction in each source database:
- ModelSEED rxn45334: O2 + Carbon disulfide + Reduced flavin = H2O + H+ + Flavin + sulfinylidenemethanethione
